Reaction: H2O + NADP+ + 2,4-Diaminopentanoate <-> H+ + NADPH + NH3 + 2-Amino-4-oxopentanoate (SABIO-RK)